Tetralin (cpd09817) in ModelSEED biochemistry

formula C10H12, charge 0, mass 132.0; SMILES c1ccc2c(c1)CCCC2; InChIKey CXWXQJXEFPUFDZ-UHFFFAOYSA-N

Synonyms: 1,2,3,4-Tetrahydronaphthalene

KEGG C14114

Formed in:
- H+ + 5,6,7,8-Tetrahydro-2-naphthoic acid => CO2 + Tetralin (rxn04710)
Consumed in:
- Tetralin => 5,6,7,8-Tetrahydro-2-naphthoic acid (rxn07175)